polyphenon E
Mus musculus, Comparative Toxicogenomics Database, MeSH C472086

Effects on cell and tissue processes:
- polyphenon E results in increased apoptotic process, in Lung (PMID 17145898)
- polyphenon E results in decreased cell population proliferation, in Lung (PMID 17145898)
